Suppression, Estrogen receptor (ER) activity leads to Impaired, Spermatogenesis via epigenetic modifications
Adverse outcome pathway 651, AOP-Wiki. Short name: Suppression ER activity leads to Impaired, Spermatogenesis

Abstract:
Estrogen receptors (ER) are nuclear transcription factors involved in regulation of many physiological processes in vertebrates through signalling. There are two main classic types of nuclear estrogen receptors, estrogen receptor alpha (ERα) and estrogen receptor beta (ERβ) receptors and a more recently discovered membrane receptor, G protein-coupled estrogen receptor 1 (GPER1; Chen et al. (2022)). Binding by estrogen activates estrogen receptor activity. Suppression of estrogen receptor activity occurs when a stressor hinders estrogen binding to estrogen receptors or when estrogen levels are diminished, resulting in lowered estrogen receptor activity.
Epigenetic modifications are alterations that affect gene expression without altering the underlying gene sequence. Among some of the more common processes that lead to epigenetic modifications are DNA methylation and alteration of histone proteins. DNA methylation involves addition of methyl groups to DNA which causes increased or decreased gene expression. Histone proteins are small proteins that assist gene expression, DNA repair, and DNA replication; histones can be modified by the addition of methyl, acetyl, or phosphate groups, which accelerates or slows DNA expression, repair, and replication.
Spermatogenesis is the process in which germ cells develop into mature sperm in testes in male animals. Impaired spermatogenesis can result in lower mature sperm counts, problems in proper sperm function such as sperm motility, or other sperm abnormalities. For review of normal epigenetic modifications in spermatogenesis, see Gunes and Kulac (2013), for review of how disruption of epigenetic modifications disrupts spermatogenesis, see Cui et al. (2025).
This AOP contributes to the scientific understanding of the mechanistic foundations for linking suppression of estrogen receptor activity to the adverse outcome impaired spermatogenesis, with sperm motility, morphology, and abnormalities representing apical endpoints in guideline tests associated with the Endocrine Disruptor Screening Program (US EPA 1998; OECD 2001).

Events in order:
1. Molecular initiating event: Suppression, Estrogen receptor (ER) activity [molecular level]
2. Key event: Epigenetic modification process [cellular level]
3. Adverse outcome: Impaired, Spermatogenesis [organ level]

Causal links:
- Suppression, Estrogen receptor (ER) activity -> Epigenetic modification process (adjacent, evidence moderate)
- Epigenetic modification process -> Impaired, Spermatogenesis (adjacent, evidence moderate)

Taxa (evidence): mammals (high), Vertebrates (moderate)
Life stages: Adult, reproductively mature (moderate)
Sex: Male (high)

Background:
This AOP was part of an Environmental Protection Agency effort to develop AOPs that establish scientifically supported causal linkages between alternative endpoints measured using new approach methodologies (NAMs) and guideline apical endpoints measured in Tier 1 and Tier 2 test guidelines (U.S. EPA, 2025) employed by the Endocrine Disruptor Screening Program (EDSP). A series of key events that represent significant, measurable, milestones connecting molecular initiation to apical endpoints indicative of adversity were identified based on scientific review articles and empirical studies. Additionally, scientific evidence supporting the causal relationships between each pair of key events was assembled and evaluated. The present effort focused primarily on empirical studies with laboratory mammals.

Development strategy:
The scope of the aforementioned EPA project was to develop AOP(s) relevant to apical endpoints employed in the test guidelines, based on mechanisms consistent with empirical studies. The literature used to support this AOP and its constituent pages began with the test guidelines and followed to primary, secondary, and/or tertiary works concerning the relevant underlying biology. KE and KER page creation and re-use was determined using Handbook principles where page re-use was preferred.

Evidence for chemical initiation (Suppression, Estrogen receptor (ER) activity):
Clomiphene citrate (a stressor) at 10-10 - 10-12 M concentrations exhibits approximately 30% of the estrogenic activity which is same from 17β-estradiol (at 10-10 M) in ERα-expressing cells where as no activity in ERβ cells.
Clomiphene citrate at the concentration of 10-10 M reveals weak estrogen agonist activity in the presence of 17 β -estradiol (E2) at the concentration of 10-14 M in ERα-expressing cells, and no activity was found in ERβ cells.
Clomiphene citrate at lower doses (10-10 - 10-12 M), but not higher doses (10-6 - 10-8 M) showed estrogenic activity via ERα. However, clomiphene citrate at concentrations between 10-6 M and 10-12 M did not reveal any estrogenic activity via ERβ. In the presence of E2, clomiphene citrate worked as either as an agonist or an antagonist through ERα depending on the concentrations of E2. Clomiphene citrate worked as antagonistic when it is combined with the higher E2 concentrations and worked as agonistic with the lower E2 concentrations. On the other hand, via ER β, clomiphene citrate acted as an estrogen antagonist irrespective of the concentration of E2. (Kurosawa et al., 2010).

Regulatory relevance (Impaired, Spermatogenesis):
Impairment of spermatogenesis is an adverse outcome monitored in Endocrine Disruptor Screening Program (EDSP) protocol (US EPA 1998; OECD 2001), assessed by sperm motility, morphology, and abnormalities.

Overall assessment:
1. Support for Biological Plausibility of Key Event Relationships: Is there a mechanistic relationship between KEup and KEdown consistent with established biological knowledge?
Key Event Relationship (KER) | Level of Support Strong = Extensive understanding of the KER based on extensive previous documentation and broad acceptance. Moderate = Support of essentiality from empirical studies, with some uncertainty in how tightly upstream events are linked to downstream events.
Relationship 3833: Suppression, Estrogen receptor (ER) activity leads to epigenetic modifications | Moderate support. The relationship between suppression of estrogen receptor activity and epigenetic modifications is broadly accepted and supported by animal data, particularly laboratory mammal data. Given the complexity of molecular-level interactions, it is difficult to link suppression of ER signalling to specific epigenetic modifications.
Relationship 3834: Epigenetic modifications leads to impaired, Spermatogenesis | Moderate support. The relationship between epigenetic modifications and impaired spermatogenesis is broadly accepted and supported by animal data, particularly laboratory mammal data. Although specific epigenetic modifications have been linked to specific spermatogenesis impairments, it is difficult to establish causality.
Overall | Moderate support. Extensive understanding of the relationships between events from empirical studies from animals, particularly laboratory mammals.

Domain of applicability:
Life Stage: Adult, reproductively mature for process producing fully functional sperm.
Sex: Applies to males as related to sperm.
Taxonomic: Largely studied in laboratory mammals, plausible for all vertebrates as estrogen receptors have been evolutionarily conserved.

Essentiality of the key events:
2. Essentiality of Key Events: Are downstream KEs and/or the AO prevented if an upstream KE is blocked?
Key Event (KE) | Level of Support Strong = Direct evidence from specifically designed experimental studies illustrating essentiality and direct relationship between key events.
MIE 1046 Suppression, Estrogen receptor (ER) activity | Strong support. Suppression of estrogen receptor activity leads to epigenetic modifications. Evidence is available from exposure to endocrine-disrupting compounds and toxicants. Best evidence for essentiality for estrogen receptor activity is from stressor exposure studies decreasing estrogen receptor activity leading to altered histone messenger RNA, protein and methylation.
KE 2152 Epigenetic modifications | Strong support. Epigenetic modifications lead to impaired spermatogenesis. Evidence is available from exposure to endocrine-disrupting compounds and toxicants. Best evidence for essentiality of epigenetic modifications is from studies showing a specific epigenetic modification leading to a specific impairment of spermatogenesis (reviewed by Cui et al. 2025).
AO 1758 Impaired, Spermatogenesis | This is the final event of the AOP.
Overall | Strong support. Direct evidence from empirical studies from animals, particularly laboratory mammals for all key events.

Weight of evidence:
3. Empirical Support for Key Event Relationship: Does empirical evidence support that a change in KEup leads to an appropriate change in KEdown?
Key Event Relationship (KER) | Level of Support Strong = Experimental evidence from exposure to toxicant shows consistent change in both events across taxa and study conditions.
Relationship 3833: Suppression, Estrogen receptor (ER) activity leads to epigenetic modifications | Strong support. Suppression of estrogen receptor activity leads to epigenetic modifications. Evidence is available from endocrine disruptor and toxicant studies. Suppression of estrogen receptor activity occurred earlier in the time-course of exposure than epigenetic modifications, and the concentrations of stressors that suppressed estrogen receptor activity were equal to or lower than the concentrations that led to epigenetic modifications. Therefore, the data support a causal relationship.
Relationship 3834: Epigenetic modifications leads to impaired, Spermatogenesis | Strong support. Epigenetic modifications leads to impaired spermatogenesis. Evidence is available from endocrine disruptor and toxicant studies. Epigenetic modifications occurred earlier in the time-course of exposure than impaired spermatogenesis, and the concentrations of stressors that caused epigenetic modifications were equal to or lower than the concentrations that led to impaired spermatogenesis. Therefore, the data support a causal relationship.
Overall | Strong support. Evidence from empirical studies shows consistent relationships in upstream and downstream events, with upstream events occurring earlier in the time-course of exposure and at equal or lower concentrations than downstream events, supporting causal relationships.

Known modulating factors:
Modulating Factor (MF) | Influence or Outcome | KER(s) involved
| |

References:
Chen P, Li B, Ou-Yang L. 2022. Role of estrogen receptors in health and disease. Frontiers in Endrocrinology 13:839005.
Cui Y, Deng J, Zhang Y, Du L, Jiang F, Li C, Chen W, Zhang H, He Z. 2025. Epigenetic regulation by DNA methylation, histone modifications and chromatin remodeling complexes in controlling spermatogenesis and their dysfunction with male infertility. Cellular and Molecular Life Sciences 82(1): 343.
Gunes S, Kulac T. 2013. The role of epigenetics in spermatogenesis. Turkish Journal of Urology 39(3): 181-187.
Organisation for Economic Co-operation and Development. 2001. Test No. 416: Two-Generation Reproduction Toxicity, OECD Guidelines for the Testing of Chemicals, Section 4. https://www.oecd.org/content/dam/oecd/en/publications/reports/2001/01/test-no-416-two-generation-reproduction-toxicity_g1gh2941/9789264070868-en.pdf (retrieved 15 July 2026)
U.S. Environmental Protection Agency. 1998. Health Effects Test Guidelines OPPTS 870.3800 Reproduction and Fertility Effects. https://ntp.niehs.nih.gov/sites/default/files/iccvam/suppdocs/feddocs/epa/epa_870_3800.pdf (retrieved 24 December 2025)
U.S. Environmental Protection Agency. 2025. EDSP Test Guidelines and Guidance Document. https://www.epa.gov/test-guidelines-pesticides-and-toxic-substances/edsp-test-guidelines-and-guidance-document (retrieved 25 July 2025).